Pathway: hydrogen sulfide biosynthesis
Organism: Pseudomonas putida (strain GB-1)

Class: Sulfur metabolism

Sub-pathway: sulfite from sulfate
Step 1 of 3: Sulfate adenylyltransferase subunit 2, gene cysD (PputGB1_4546), UniProt B0KGN7, EC 2.7.7.4
  sulfate + ATP + H(+) = adenosine 5'-phosphosulfate + diphosphate [RHEA:18133]
  Evidence for the pathway: by sequence model
